Drug: Tetramethrin (INN)
KEGG drug D07368

## Properties
Formula: C19H25NO4
Exact mass: 331.1784
Mol weight: 331.41

## Efficacy
Insecticide

## Classification
Anatomical Therapeutic Chemical (ATC) classification > P ANTIPARASITIC PRODUCTS, INSECTICIDES AND REPELLENTS > P03 ECTOPARASITICIDES, INCL. SCABICIDES, INSECTICIDES AND REPELLENTS > P03B INSECTICIDES AND REPELLENTS > P03BA Pyrethrines > P03BA04 Tetramethrin

## Comment
Pyrethroid (pyrethrin derivative)
Same as: C18373
ATC code: P03BA04

## Cross-references
CAS: 7696-12-0
PubChem: 51091705
ChEBI: 39397
LigandBox: D07368
J-GLOBAL: J4.417B
